Candidate Homo sapiens genes, from OCR of the figure and alias matching: RYR2, TXNIP, CASR, IL1B, NLRP3, TLR4, IL18
Candidate Mus musculus genes, from OCR of the figure and alias matching: Ryr2, Txnip, Casr, Il1b, Nlrp3, Tlr4, Il18, Ecs

Caption: Activation modes of the NLRP3 inflammasome and the regulatory mechanism of CVDs. Activation of NLRP3 (1) ROS mode; (2) the ATP mode; (3) lysosome mode. Autophagy and the NLRP3 inflammasome inhibit each other, and mitochondrial autophagy inhibits the NLRP3 inflammasome. The NLRP3 inflammasome and CVDs: (a) after activation of the NLRP3 inflammasome, endothelial cells are damaged resulting in coronary atherosclerosis; (b) myocardial fibrosis is induced by the TGF-β1/Smad pathway; (c) caspase-1 mediated pyroptosis, leading to diabetic MI/R; (d) IL-18 and IL-1β can cause myocardial inflammation, coronary arteritis and myocardial hypertrophy; (e) the NLRP3 inflammasome leads to atrial fibrillation by influencing Kv1.5 and SR Ca2+ leakage; (f) NLRP3 deficiency induces cardiac remodeling via the TLR4/NF-κB pathway; (g) activation of the CaSR/NLRP3 inflammasome pathway leads to cardiac remodeling after MI. DADs, delayed after depolarization; APD, action potential duration.
Paper: Regulatory Mechanisms of the NLRP3 Inflammasome, a Novel Immune-Inflammatory Marker in Cardiovascular Diseases. Na An, et al. Front Immunol. 2019;10:1592. PMC6635885, F2
Pathway figure: Activation modes of the NLRP3 inflammasome and the regulatory mechanism of CVDs
